AMP biosynthesis via salvage pathway in Mycobacterium tuberculosis (strain CDC 1551 / Oshkosh)

Class: Purine metabolism

Sub-pathway: AMP from ADP
Step 1 of 1: Adenylate kinase, gene adk (MT0757), UniProt P9WKF4, EC 2.7.4.3
  AMP + ATP = 2 ADP [RHEA:12973]
  Location: Cytoplasm
  Function: Catalyzes the reversible transfer of the terminal phosphate group between ATP and AMP. Plays an important role in cellular energy homeostasis and in adenine nucleotide metabolism. Has a broad specificity for nucleoside triphosphates, being highly active with ATP or dATP as phosphate donors, and less active with GTP or UTP (By similarity).
  Evidence for the pathway: by sequence model

Sub-pathway: AMP from adenine
Step 1 of 1: Adenine phosphoribosyltransferase, gene apt (MT2661), UniProt P9WQ06, EC 2.4.2.7
  AMP + diphosphate = 5-phospho-alpha-D-ribose 1-diphosphate + adenine [RHEA:16609]
  Location: Cytoplasm
  Evidence for the pathway: by sequence model

Sub-pathway: AMP from adenosine
Step 1 of 1: Adenosine kinase, gene adoK (MT2258), UniProt P9WID4, EC 2.7.1.20
  adenosine + ATP = AMP + ADP + H(+) [RHEA:20824]
  adenosine + GTP = GDP + AMP + H(+) [RHEA:52532]
  dGTP + adenosine = dGDP + AMP + H(+) [RHEA:52536]
  Cofactors: Mg(2+)
  Regulation: The enzyme is subject to substrate inhibition by adenosine and is competitively inhibited by the adenosine analog iodotubercidin. Unlike other adenosine kinases it is not stimulated by inorganic phosphate. Activity is stimulated in the presence of potassium. Is inhibited by a series of 7-(het)aryl-7-deazaadenine ribonucleosides bearing small and bulky substituents in position 7; some of them display micromolar antimycobacterial activity and low cytotoxicity.
  Function: Catalyzes the phosphorylation of adenosine to adenosine monophosphate (AMP). Can also catalyze the phosphorylation of the adenosine analog 2-methyladenosine (methyl-Ado) to methyl-AMP, the first step in the metabolism of this compound to an active form that displays antitubercular activity. Is not active on guanosine, inosine, deoxyadenosine, cytidine, uridine, or thymidine. Prefers dGTP and GTP to ATP as phosphate donors in vitro.
  Evidence for the pathway: by similarity
